Phenotype Alterations in the Cecal Ecosystem Involved in the Asymptomatic Intestinal Persistence of Paratyphoid Salmonella in Chickens
Phenotype Alterations in the Cecal Ecosystem Involved in the Asymptomatic Intestinal Persistence of Paratyphoid Salmonella in Chickens. Michael H. Kogut, et al. Animals (Basel). 2023 Sep;13(18):2824. PMC10525526, F1

Effect of Salmonella infection on neurotrophin signaling pathway in cecum. All peptides encircled are significantly dephosphorylated during Salmonella infection when compared to non-infected cecal tissue.

Text mining of the figure suggests these Homo sapiens genes: FRS2, SHE, CRK, GRB2, GAB1, TRAF6, RHOA, BAD
